CMP-3-deoxy-D-glycero-D-galacto-non-2-ulopyranosonate
KEGG compound C21384
Also called: CMP-2-keto-3-deoxy-D-glycero-D-galacto-nononate; CMP-3-deoxy-D-glycero-beta-D-galacto-non-2-ulosonate; CMP-KDN

Properties:
Formula: C18H28N3O16P
Exact mass: 573.1207
Mol weight: 573.40

Reactions:
CTP + 3-Deoxy-D-glycero-D-galacto-non-2-ulopyranosonate <=> Diphosphate + CMP-3-deoxy-D-glycero-D-galacto-non-2-ulopyranosonate (R11441, EC 2.7.7.92)

Pathways:
O-Antigen nucleotide sugar biosynthesis (map00541)
Metabolic pathways (map01100)
Biosynthesis of nucleotide sugars (map01250)

Modules:
CMP-KDN biosynthesis, Man-6P => CMP-KDN (M00954)

Classification:
Nucleotide sugars [br08020.html] > Monosaccharides vs nucleotides

Cross-references:
PubChem: 328082927
